Curated chemical-gene interactions, Comparative Toxicogenomics Database (part 9 of 22)
Organism: Rattus norvegicus

- sappanone A inhibits the reaction [[the compound deficiency co-treated with the compound] results in decreased expression of MFN2 protein] (PMID 34358556)
- Sevoflurane inhibits the reaction [the compound deficiency inhibits the reaction [Glucose results in increased expression of MFN2 protein]] (PMID 27684054)
- Sevoflurane inhibits the reaction [the compound deficiency results in decreased expression of MFN2 protein] (PMID 27684054)
- [the compound deficiency co-treated with Blood Glucose deficiency co-treated with Particulate Matter] results in increased expression of MGAM mRNA (PMID 33729688)
- Ru 360 inhibits the reaction [the compound deficiency results in increased expression of MIEF1 protein] (PMID 25911325)
- MIR135A2 mRNA inhibits the reaction [[the compound deficiency co-treated with Glucose deficiency] results in decreased expression of NFE2L2 protein] (PMID 29719095)
- MIR135A2 mRNA inhibits the reaction [[the compound deficiency co-treated with Glucose deficiency] results in decreased expression of NQO1 mRNA] (PMID 29719095)
- [the compound deficiency co-treated with Glucose deficiency] results in decreased expression of MIR135A2 mRNA (PMID 29719095)
- [Antagomirs results in decreased expression of MIR205 mRNA] inhibits the reaction [[the compound deficiency co-treated with Blood Glucose deficiency] results in decreased expression of PINK1 protein] (PMID 34078833)
- [Antagomirs results in decreased expression of MIR205 mRNA] inhibits the reaction [[the compound deficiency co-treated with Blood Glucose deficiency] results in increased expression of MIR205 mRNA] (PMID 34078833)
- [Antagomirs results in decreased expression of MIR205 mRNA] promotes the reaction [Remifentanil inhibits the reaction [[the compound deficiency co-treated with Blood Glucose deficiency] results in decreased expression of PINK1 protein]] (PMID 34078833)
- [Antagomirs results in decreased expression of MIR205 mRNA] promotes the reaction [Remifentanil inhibits the reaction [[the compound deficiency co-treated with Blood Glucose deficiency] results in increased expression of MIR205 mRNA]] (PMID 34078833)
- [the compound co-treated with Dithionite] results in increased expression of MIR205 mRNA (PMID 34078833)
- [the compound deficiency co-treated with Blood Glucose deficiency] results in increased expression of MIR205 mRNA (PMID 34078833)
- Remifentanil inhibits the reaction [[the compound co-treated with Dithionite] results in increased expression of MIR205 mRNA] (PMID 34078833)
- Remifentanil inhibits the reaction [[the compound deficiency co-treated with Blood Glucose deficiency] results in increased expression of MIR205 mRNA] (PMID 34078833)
- [the compound deficiency co-treated with Blood Glucose deficiency] results in decreased expression of MIR22 mRNA (PMID 34174262)
- Prasugrel Hydrochloride inhibits the reaction [[the compound deficiency co-treated with Blood Glucose deficiency] results in decreased expression of MIR22 mRNA] (PMID 34174262)
- [Antagomirs results in decreased expression of MIR30C1 mRNA] inhibits the reaction [[[the compound deficiency co-treated with Blood Glucose deficiency] co-treated with [the compound co-treated with Blood Glucose]] results in increased expression of MIR30C1 mRNA] (PMID 34217758)
- [Antagomirs results in decreased expression of MIR30C1 mRNA] inhibits the reaction [[[the compound deficiency co-treated with Blood Glucose deficiency] co-treated with [the compound co-treated with Blood Glucose]] results in increased expression of NQO1 protein] (PMID 34217758)
- [Antagomirs results in decreased expression of MIR30C1 mRNA] inhibits the reaction [[the compound deficiency co-treated with the compound] affects the localization of and results in increased activity of NFE2L2 protein] (PMID 34217758)
- [Antagomirs results in decreased expression of MIR30C1 mRNA] inhibits the reaction [[the compound deficiency co-treated with the compound] results in increased expression of NQO1 protein] (PMID 34217758)
- [Antagomirs results in decreased expression of MIR30C1 mRNA] promotes the reaction [[[the compound deficiency co-treated with Blood Glucose deficiency] co-treated with [the compound co-treated with Blood Glucose]] results in increased expression of TNF protein] (PMID 34217758)
- MIR30C1 mRNA inhibits the reaction [[[the compound deficiency co-treated with Blood Glucose deficiency] co-treated with [the compound co-treated with Blood Glucose]] results in increased expression of TNF protein] (PMID 34217758)
- MIR30C1 mRNA promotes the reaction [[[the compound deficiency co-treated with Blood Glucose deficiency] co-treated with [the compound co-treated with Blood Glucose]] results in increased expression of NQO1 protein] (PMID 34217758)
- MIR30C1 mRNA promotes the reaction [[the compound deficiency co-treated with the compound] affects the localization of and results in increased activity of NFE2L2 protein] (PMID 34217758)
- MIR30C1 mRNA promotes the reaction [[the compound deficiency co-treated with the compound] results in increased expression of NQO1 protein] (PMID 34217758)
- [[the compound deficiency co-treated with Blood Glucose deficiency] co-treated with [the compound co-treated with Blood Glucose]] results in increased expression of MIR30C1 mRNA (PMID 34217758)
- [the compound deficiency co-treated with the compound] results in increased expression of MIR30C1 mRNA (PMID 34217758)
- [the compound deficiency co-treated with Blood Glucose deficiency co-treated with Particulate Matter] results in decreased expression of MITD1 mRNA (PMID 33729688)
- [dan-shen root extract co-treated with Andrographis paniculata extract] inhibits the reaction [[the compound deficiency co-treated with Blood Glucose deficiency co-treated with Particulate Matter] results in decreased expression of MKI67 mRNA] (PMID 33729688)
- [the compound deficiency co-treated with Blood Glucose deficiency co-treated with Particulate Matter] results in decreased expression of MKI67 mRNA (PMID 33729688)
- [the compound deficiency co-treated with Blood Glucose deficiency co-treated with Particulate Matter] results in decreased expression of MLKL mRNA (PMID 33729688)
- [the compound deficiency co-treated with Blood Glucose deficiency co-treated with Particulate Matter] results in increased expression of MLLT11 mRNA (PMID 33729688)
- [the compound deficiency co-treated with Blood Glucose deficiency co-treated with Particulate Matter] results in increased expression of MME mRNA (PMID 33729688)
- [the compound deficiency co-treated with Blood Glucose deficiency co-treated with Particulate Matter] results in increased expression of MMP12 mRNA (PMID 33729688)
- [Paraquat co-treated with the compound] results in decreased expression of MMP13 mRNA (PMID 12882763)
- sarpogrelate inhibits the reaction [the compound deficiency results in increased expression of MMP13 mRNA] (PMID 25931318)
- bisphenol A diglycidyl ether inhibits the reaction [Ursolic Acid inhibits the reaction [[the compound deficiency co-treated with Blood Glucose deficiency] results in increased expression of MMP2 protein]] (PMID 27274199)
- Mifepristone inhibits the reaction [[the compound deficiency co-treated with Blood Glucose deficiency] results in increased expression of MMP2 protein] (PMID 30229846)
- MMP2 protein affects the susceptibility to [Phenylephrine co-treated with the compound deficiency] (PMID 16980344)
- [the compound deficiency co-treated with Blood Glucose deficiency] results in increased expression of MMP2 protein (PMID 27274199, 30229846)
- Quercetin inhibits the reaction [the compound deficiency results in increased expression of MMP2 mRNA] (PMID 26476374)
- Quercetin inhibits the reaction [the compound deficiency results in increased expression of MMP2 protein] (PMID 26476374)
- saxagliptin inhibits the reaction [the compound deficiency results in increased expression of MMP2 mRNA] (PMID 31629700)
- saxagliptin inhibits the reaction [the compound deficiency results in increased expression of MMP2 protein] (PMID 31629700)
- Ursolic Acid inhibits the reaction [[the compound deficiency co-treated with Blood Glucose deficiency] results in increased expression of MMP2 protein] (PMID 27274199)
- [the compound deficiency co-treated with Blood Glucose deficiency co-treated with Particulate Matter] results in increased expression of MMP8 mRNA (PMID 33729688)
- [Paraquat co-treated with the compound] results in decreased expression of MMP8 mRNA (PMID 12882763)
- 4-chlorobenzyltetrahydroberberine inhibits the reaction [the compound deficiency results in increased expression of MMP9 mRNA] (PMID 23270704)
- 4-chlorobenzyltetrahydroberberine inhibits the reaction [the compound deficiency results in increased expression of MMP9 protein] (PMID 23270704)
- acetovanillone inhibits the reaction [the compound deficiency results in increased expression of MMP9 mRNA] (PMID 23270704)
- acetovanillone inhibits the reaction [the compound deficiency results in increased expression of MMP9 protein] (PMID 23270704)
- bisphenol A diglycidyl ether inhibits the reaction [Ursolic Acid inhibits the reaction [[the compound deficiency co-treated with Blood Glucose deficiency] results in increased expression of MMP9 protein]] (PMID 27274199)
- Mifepristone inhibits the reaction [[the compound deficiency co-treated with Blood Glucose deficiency] results in increased expression of MMP9 protein] (PMID 30229846)
- [the compound deficiency co-treated with Blood Glucose deficiency co-treated with Particulate Matter] results in increased expression of MMP9 mRNA (PMID 33729688)
- [the compound deficiency co-treated with Blood Glucose deficiency] results in increased expression of MMP9 protein (PMID 27274199, 30229846)
- Quercetin inhibits the reaction [the compound deficiency results in increased expression of MMP9 mRNA] (PMID 26476374)
- Quercetin inhibits the reaction [the compound deficiency results in increased expression of MMP9 protein] (PMID 26476374)
- saxagliptin inhibits the reaction [the compound deficiency results in increased expression of MMP9 mRNA] (PMID 31629700)
- saxagliptin inhibits the reaction [the compound deficiency results in increased expression of MMP9 protein] (PMID 31629700)
- Ursolic Acid inhibits the reaction [[the compound deficiency co-treated with Blood Glucose deficiency] results in increased expression of MMP9 protein] (PMID 27274199)
- MORF4L2 protein results in decreased susceptibility to [the compound deficiency co-treated with Glucose deficiency] (PMID 21124846)
- MORN4 protein results in decreased susceptibility to [the compound deficiency co-treated with Glucose deficiency] (PMID 21124846)
- bisphenol A diglycidyl ether inhibits the reaction [estradiol 3-benzoate inhibits the reaction [[the compound deficiency co-treated with Blood Glucose deficiency] results in increased expression of MPO protein]] (PMID 27363640)
- carnosol inhibits the reaction [the compound deficiency results in increased activity of MPO protein] (PMID 20740350)
- estradiol 3-benzoate inhibits the reaction [[the compound deficiency co-treated with Blood Glucose deficiency] results in increased expression of MPO protein] (PMID 27363640)
- geraniol inhibits the reaction [[the compound deficiency co-treated with Blood Glucose deficiency] results in increased expression of MPO protein] (PMID 24337826)
- Lansoprazole inhibits the reaction [[the compound deficiency co-treated with Blood Glucose deficiency] results in increased expression of MPO protein] (PMID 24337826)
- [the compound deficiency co-treated with Blood Glucose deficiency] results in increased expression of MPO protein (PMID 24337826, 27363640)
- [the compound deficiency co-treated with Glucose deficiency] results in increased activity of MPO protein (PMID 23758074)
- Quercetin inhibits the reaction [[the compound deficiency co-treated with Glucose deficiency] results in increased activity of MPO protein] (PMID 23758074)
- [the compound deficiency co-treated with Blood Glucose deficiency co-treated with Particulate Matter] results in increased expression of MPZL2 mRNA (PMID 33729688)
- deguelin promotes the reaction [the compound deficiency results in increased expression of MRC1 mRNA] (PMID 22745725)
- HU 308 promotes the reaction [[Blood Glucose deficiency co-treated with the compound deficiency] results in increased expression of MRC1 protein] (PMID 29560022)
- iodopravadoline inhibits the reaction [peoniflorin promotes the reaction [[Blood Glucose deficiency co-treated with the compound deficiency] results in increased expression of MRC1 protein]] (PMID 29560022)
- peoniflorin promotes the reaction [[Blood Glucose deficiency co-treated with the compound deficiency] results in increased expression of MRC1 protein] (PMID 29560022)
- [the compound deficiency co-treated with Blood Glucose deficiency co-treated with Particulate Matter] results in increased expression of MRTO4 mRNA (PMID 33729688)
- [dan-shen root extract co-treated with Andrographis paniculata extract] inhibits the reaction [[the compound deficiency co-treated with Blood Glucose deficiency co-treated with Particulate Matter] results in decreased expression of MS4A6E mRNA] (PMID 33729688)
- [the compound deficiency co-treated with Blood Glucose deficiency co-treated with Particulate Matter] results in decreased expression of MS4A6E mRNA (PMID 33729688)
- [dan-shen root extract co-treated with Andrographis paniculata extract] inhibits the reaction [[the compound deficiency co-treated with Blood Glucose deficiency co-treated with Particulate Matter] results in decreased expression of MS4A7 mRNA] (PMID 33729688)
- [the compound deficiency co-treated with Blood Glucose deficiency co-treated with Particulate Matter] results in decreased expression of MS4A7 mRNA (PMID 33729688)
- [the compound deficiency co-treated with Blood Glucose deficiency co-treated with Particulate Matter] results in increased expression of MSN mRNA (PMID 33729688)
- [the compound deficiency co-treated with Blood Glucose deficiency co-treated with Particulate Matter] results in increased expression of MSR1 mRNA (PMID 33729688)
- [the compound deficiency co-treated with cobaltous chloride] results in increased expression of MT1A mRNA (PMID 19278353)
- [the compound deficiency co-treated with Blood Glucose deficiency co-treated with Particulate Matter] results in increased expression of MT2A mRNA (PMID 33729688)
- [the compound deficiency co-treated with cobaltous chloride] results in increased expression of MT2A mRNA (PMID 19278353)
- cobaltous chloride promotes the reaction [the compound deficiency results in increased expression of MT3 mRNA] (PMID 17706837)
- [the compound deficiency co-treated with cobaltous chloride] results in increased expression of MT3 mRNA (PMID 19278353)
- [Blood Glucose deficiency co-treated with the compound deficiency] results in increased phosphorylation of MTOR protein (PMID 29560022)
- HU 308 inhibits the reaction [[Blood Glucose deficiency co-treated with the compound deficiency] results in increased phosphorylation of MTOR protein] (PMID 29560022)
- iodopravadoline inhibits the reaction [peoniflorin inhibits the reaction [[Blood Glucose deficiency co-treated with the compound deficiency] results in increased phosphorylation of MTOR protein]] (PMID 29560022)
- iodopravadoline promotes the reaction [[Blood Glucose deficiency co-treated with the compound deficiency] results in increased phosphorylation of MTOR protein] (PMID 29560022)
- peoniflorin inhibits the reaction [[Blood Glucose deficiency co-treated with the compound deficiency] results in increased phosphorylation of MTOR protein] (PMID 29560022)
- sanggenone C inhibits the reaction [the compound deficiency results in increased phosphorylation of MTOR protein] (PMID 28983604)
- [the compound deficiency co-treated with Blood Glucose deficiency co-treated with Particulate Matter] results in decreased expression of MTSS1 mRNA (PMID 33729688)
- [the compound deficiency co-treated with Blood Glucose deficiency co-treated with Particulate Matter] results in increased expression of MUSTN1 mRNA (PMID 33729688)
- [dan-shen root extract co-treated with Andrographis paniculata extract] inhibits the reaction [[the compound deficiency co-treated with Blood Glucose deficiency co-treated with Particulate Matter] results in decreased expression of MX1 mRNA] (PMID 33729688)
- [the compound deficiency co-treated with Blood Glucose deficiency co-treated with Particulate Matter] results in decreased expression of MX1 mRNA (PMID 33729688)
- [dan-shen root extract co-treated with Andrographis paniculata extract] inhibits the reaction [[the compound deficiency co-treated with Blood Glucose deficiency co-treated with Particulate Matter] results in decreased expression of MX2 mRNA] (PMID 33729688)
- [the compound deficiency co-treated with Blood Glucose deficiency co-treated with Particulate Matter] results in decreased expression of MX2 mRNA (PMID 33729688)
- [the compound deficiency co-treated with Blood Glucose deficiency co-treated with Particulate Matter] results in increased expression of MXD1 mRNA (PMID 33729688)
- [dan-shen root extract co-treated with Andrographis paniculata extract] inhibits the reaction [[the compound deficiency co-treated with Blood Glucose deficiency co-treated with Particulate Matter] results in decreased expression of MXD4 mRNA] (PMID 33729688)
- [the compound deficiency co-treated with Blood Glucose deficiency co-treated with Particulate Matter] results in decreased expression of MXD4 mRNA (PMID 33729688)
- [the compound deficiency co-treated with Blood Glucose deficiency co-treated with Particulate Matter] results in increased expression of MYC mRNA (PMID 33729688)
- N-(N-(3,5-difluorophenacetyl)alanyl)phenylglycine tert-butyl ester inhibits the reaction [the compound deficiency results in increased expression of MYD88 mRNA] (PMID 24223152)
- saxagliptin inhibits the reaction [the compound deficiency results in increased expression of MYD88 mRNA] (PMID 31629700)
- Quercetin inhibits the reaction [the compound deficiency results in increased expression of MYH3 mRNA] (PMID 26476374)
- [the compound deficiency co-treated with Blood Glucose deficiency co-treated with Particulate Matter] results in increased expression of MYH4 mRNA (PMID 33729688)
- Trimetazidine inhibits the reaction [the compound deficiency results in increased expression of MYH7 mRNA] (PMID 25937560)
- [the compound deficiency co-treated with Blood Glucose deficiency co-treated with Particulate Matter] results in decreased expression of MYL4 mRNA (PMID 33729688)
- [the compound deficiency co-treated with Blood Glucose deficiency co-treated with Particulate Matter] results in decreased expression of MYL7 mRNA (PMID 33729688)
- [the compound deficiency co-treated with Blood Glucose deficiency co-treated with Particulate Matter] results in increased expression of MYO1G mRNA (PMID 33729688)
- [the compound deficiency co-treated with Blood Glucose deficiency co-treated with Particulate Matter] results in decreased expression of MYOM3 mRNA (PMID 33729688)
- [the compound deficiency co-treated with Blood Glucose deficiency co-treated with Particulate Matter] results in increased expression of NAB2 mRNA (PMID 33729688)
- [the compound deficiency co-treated with Blood Glucose deficiency co-treated with Particulate Matter] results in increased expression of NAPSA mRNA (PMID 33729688)
- [dan-shen root extract co-treated with Andrographis paniculata extract] inhibits the reaction [[the compound deficiency co-treated with Blood Glucose deficiency co-treated with Particulate Matter] results in decreased expression of NCAPH mRNA] (PMID 33729688)
- [the compound deficiency co-treated with Blood Glucose deficiency co-treated with Particulate Matter] results in decreased expression of NCAPH mRNA (PMID 33729688)
- [Semaxinib co-treated with the compound deficiency] results in decreased expression of NCF1 mRNA (PMID 24947524)
- [Semaxinib co-treated with the compound deficiency] results in decreased expression of NCF2 mRNA (PMID 24947524)
- [the compound deficiency co-treated with Blood Glucose deficiency co-treated with Particulate Matter] results in increased expression of NCF4 mRNA (PMID 33729688)
- [the compound deficiency co-treated with Blood Glucose deficiency co-treated with Particulate Matter] results in increased expression of NCR3 mRNA (PMID 33729688)
- [Blood Glucose deficiency co-treated with the compound deficiency] results in decreased expression of ND1 mRNA (PMID 27693381)
- [Blood Glucose deficiency co-treated with the compound deficiency] results in decreased expression of ND1 protein (PMID 27693381)
- [dan-shen root extract co-treated with Andrographis paniculata extract] inhibits the reaction [[the compound deficiency co-treated with Blood Glucose deficiency co-treated with Particulate Matter] results in decreased expression of NDC80 mRNA] (PMID 33729688)
- [the compound deficiency co-treated with Blood Glucose deficiency co-treated with Particulate Matter] results in decreased expression of NDC80 mRNA (PMID 33729688)
- [the compound deficiency co-treated with Blood Glucose deficiency co-treated with Particulate Matter] results in increased expression of NDRG1 mRNA (PMID 33729688)
- NDRG2 protein affects the susceptibility to [the compound deficiency co-treated with Glucose deficiency] (PMID 23451161)
- [the compound deficiency co-treated with Glucose deficiency] affects the localization of NDRG2 protein (PMID 23451161)
- [the compound deficiency co-treated with Glucose deficiency] results in increased expression of NDRG2 mRNA (PMID 23451161)
- [the compound deficiency co-treated with Glucose deficiency] results in increased expression of NDRG2 protein (PMID 23451161)
- TP53 protein affects the reaction [[the compound deficiency co-treated with Glucose deficiency] results in increased expression of NDRG2] (PMID 23451161)
- [Blood Glucose deficiency co-treated with the compound deficiency] results in decreased expression of NDUFS1 mRNA (PMID 27693381)
- [the compound deficiency co-treated with Blood Glucose deficiency co-treated with Particulate Matter] results in decreased expression of NEBL mRNA (PMID 33729688)
- [the compound deficiency co-treated with Blood Glucose deficiency co-treated with Particulate Matter] results in decreased expression of NET1 mRNA (PMID 33729688)
- [cobaltous chloride co-treated with the compound deficiency] results in increased expression of NFE2L1 protein (PMID 19278353)
- diosmetin promotes the reaction [[the compound deficiency co-treated with Blood Glucose deficiency] results in increased expression of NFE2L2 protein] (PMID 35191607)
- diosmetin promotes the reaction [[the compound deficiency co-treated with Glucose deficiency] results in increased expression of and affects the localization of NFE2L2 protein] (PMID 35191607)
- Ethanol inhibits the reaction [[[the compound deficiency co-treated with Blood Glucose deficiency] co-treated with [the compound co-treated with Blood Glucose]] affects the localization of NFE2L2 protein] (PMID 26747958)
- MK 2206 inhibits the reaction [PHLDA3 protein inhibits the reaction [[the compound deficiency co-treated with the compound] results in increased expression of and affects the localization of and results in increased activity of NFE2L2 protein]] (PMID 34351043)
- naringin promotes the reaction [[the compound deficiency co-treated with the compound] affects the localization of NFE2L2 protein] (PMID 25773745)
- NFE2L2 protein promotes the reaction [diosmetin inhibits the reaction [[the compound deficiency co-treated with Glucose deficiency] results in increased expression of PARP1 protein modified form]] (PMID 35191607)
- NFE2L2 protein promotes the reaction [diosmetin promotes the reaction [[the compound deficiency co-treated with Glucose deficiency] results in increased expression of and affects the localization of NFE2L2 protein]] (PMID 35191607)
- NFE2L2 protein results in decreased susceptibility to [the compound deficiency co-treated with the compound] (PMID 25773745)
- [Nitrites co-treated with the compound deficiency] results in increased expression of NFE2L2 mRNA (PMID 22892143)
- [[the compound deficiency co-treated with Blood Glucose deficiency] co-treated with [the compound co-treated with Blood Glucose]] affects the localization of NFE2L2 protein (PMID 26747958)
- [[[the compound deficiency co-treated with Blood Glucose deficiency] co-treated with [the compound co-treated with Blood Glucose]] co-treated with Hemin] affects the localization of NFE2L2 protein (PMID 26747958)
- [[the compound deficiency co-treated with Blood Glucose deficiency] co-treated with [the compound co-treated with Blood Glucose]] results in increased expression of and affects the localization of NFE2L2 protein (PMID 34351043)
- [the compound deficiency co-treated with Blood Glucose deficiency] results in increased expression of NFE2L2 protein (PMID 35191607)
- [the compound deficiency co-treated with Glucose deficiency] results in decreased expression of NFE2L2 protein (PMID 29719095)
- [the compound deficiency co-treated with Glucose deficiency] results in increased expression of and affects the localization of NFE2L2 protein (PMID 35191607)
- [the compound deficiency co-treated with the compound] affects the localization of and results in increased activity of NFE2L2 protein (PMID 34217758)
- [the compound deficiency co-treated with the compound] affects the localization of NFE2L2 protein (PMID 25773745)
- [the compound deficiency co-treated with the compound] results in increased expression of and affects the localization of and results in increased activity of NFE2L2 protein (PMID 34351043)
- PHLDA3 protein inhibits the reaction [[[the compound deficiency co-treated with Blood Glucose deficiency] co-treated with [the compound co-treated with Blood Glucose]] results in increased expression of and affects the localization of NFE2L2 protein] (PMID 34351043)
- PHLDA3 protein inhibits the reaction [[the compound deficiency co-treated with the compound] results in increased expression of and affects the localization of and results in increased activity of NFE2L2 protein] (PMID 34351043)
- saxagliptin promotes the reaction [the compound deficiency results in increased expression of NFE2L2 mRNA] (PMID 31629700)
- saxagliptin promotes the reaction [the compound deficiency results in increased expression of NFE2L2 protein] (PMID 31629700)
- [Thiazoles analog binds to indoline analog] promotes the reaction [PHLDA3 protein inhibits the reaction [[the compound deficiency co-treated with the compound] results in increased expression of and affects the localization of and results in increased activity of NFE2L2 protein]] (PMID 34351043)
- cardamonin inhibits the reaction [[the compound deficiency co-treated with Blood Glucose deficiency] results in increased expression of NFKB1 protein] (PMID 28966130)
- [the compound deficiency co-treated with Blood Glucose deficiency] results in increased expression of NFKB1 protein (PMID 28966130)
- [Blood Glucose deficiency co-treated with the compound deficiency] results in increased phosphorylation of NFKBIA protein (PMID 29560022)
- HU 308 inhibits the reaction [[Blood Glucose deficiency co-treated with the compound deficiency] results in increased phosphorylation of NFKBIA protein] (PMID 29560022)
- iodopravadoline inhibits the reaction [peoniflorin inhibits the reaction [[Blood Glucose deficiency co-treated with the compound deficiency] results in increased phosphorylation of NFKBIA protein]] (PMID 29560022)
- iodopravadoline promotes the reaction [[Blood Glucose deficiency co-treated with the compound deficiency] results in increased phosphorylation of NFKBIA protein] (PMID 29560022)
- NUCB2 protein inhibits the reaction [the compound results in increased phosphorylation of NFKBIA protein] (PMID 38511245)
- [[the compound deficiency co-treated with Blood Glucose deficiency] co-treated with [the compound co-treated with Blood Glucose]] results in decreased expression of NFKBIA protein (PMID 27064547)
- [the compound deficiency co-treated with Blood Glucose deficiency] results in increased sumoylation of NFKBIA protein (PMID 34174262)
- [the compound deficiency co-treated with the compound] results in decreased expression of NFKBIA mRNA (PMID 27064547)
- [the compound deficiency co-treated with the compound] results in decreased expression of NFKBIA protein (PMID 27064547)
- peoniflorin inhibits the reaction [[Blood Glucose deficiency co-treated with the compound deficiency] results in increased phosphorylation of NFKBIA protein] (PMID 29560022)
- Prasugrel Hydrochloride inhibits the reaction [[the compound deficiency co-treated with Blood Glucose deficiency] results in increased sumoylation of NFKBIA protein] (PMID 34174262)
- Resveratrol inhibits the reaction [[[the compound deficiency co-treated with Blood Glucose deficiency] co-treated with [the compound co-treated with Blood Glucose]] results in decreased expression of NFKBIA protein] (PMID 27064547)
- Resveratrol inhibits the reaction [[the compound deficiency co-treated with the compound] results in decreased expression of NFKBIA mRNA] (PMID 27064547)
- Resveratrol inhibits the reaction [[the compound deficiency co-treated with the compound] results in decreased expression of NFKBIA protein] (PMID 27064547)

Compound: Oxygen (MeSH D010100)
